Reaction: NAD+ + myo-Inositol <-> NADH + H+ + L-epi-2-Inosose (SABIO-RK)

Paracoccus laeviglucosivorans: scyllo-inositol 2-dehydrogenase (NAD+) (EC 1.1.1.370), lgdA (K7ZP76). Source: Single amino acid mutation altered substrate specificity for L-glucose and inositol in scyllo-inositol dehydrogenase isolated from Paracoccus laeviglucosivorans (PMID 31842701).
  - myo-Inositol + NAD+ => L-epi-2-Inosose + NADH + H+; rate law Michaelis-Menten; recombinant; pH 9; concentration(unknown compound) 0.01 mg/ml, kcat 26.67 ± 3 s^-1, concentration(NAD+) 0.02 M, concentration(myo-Inositol) 0.005 to 0.08 M, Km(myo-Inositol) 0.0325 ± 0.0055 M, kcat/Km(myo-Inositol) 828.3 ± 56.67 M^-1 s^-1, Vmax 0.0006783 ± 7.833e-05 katal g^-1
  - myo-Inositol + NAD+ => L-epi-2-Inosose + NADH + H+